An enzyme

Reaction
* 3'-phosphoadenylyl sulfate + an aliphatic desulfoglucosinolate = adenosine 3',5'-bisphosphate + an aliphatic glucosinolate

Reactions in KEGG
* 3'-Phosphoadenylyl sulfate + 7-Methylthioheptyl-desulfoglucosinolate <=> Adenosine 3',5'-bisphosphate + 7-Methylthioheptyl glucosinolate (R11887)
* 3'-Phosphoadenylyl sulfate + 8-Methylthiooctyl-desulfoglucosinolate <=> Adenosine 3',5'-bisphosphate + 8-Methylthiooctyl glucosinolate (R11888)
* desulfo-Glucosinolate + 3'-Phosphoadenylyl sulfate <=> Glucosinolate + Adenosine 3',5'-bisphosphate (R08688)

Substrates
* 3'-phosphoadenylyl sulfate; aliphatic desulfoglucosinolate

Products
* adenosine 3',5'-bisphosphate; aliphatic glucosinolate

Pathways
* Glucosinolate biosynthesis (map00966)

This enzyme is aliphatic desulfoglucosinolate sulfotransferase.
EC 2.8.2.38
Class: Transferases > Transferring sulfur-containing groups > Sulfotransferases
Systematic name: 3'-phosphoadenylyl-sulfate:aliphatic desulfoglucosinolate sulfonotransferase
Also called: SOT17 (gene name); SOT18 (gene name); 3'-phosphoadenylyl-sulfate:aliphatic desulfoglucosinolate sulfotransferase

Comment
* The enzyme catalyses the last step in the biosynthesis of aliphatic glucosinolate core structures. cf. EC 2.8.2.24, aromatic desulfoglucosinolate sulfotransferase.

Orthologs
* aliphatic desulfoglucosinolate sulfotransferase (ST5B_C, SOT18_17, K22321): Arabidopsis SOT17, SOT18

History
* EC 2.8.2.38 created 2017

References
* Piotrowski M et al. Desulfoglucosinolate sulfotransferases from Arabidopsis thaliana catalyze the final step in the biosynthesis of the glucosinolate core structure. J Biol Chem 279:50717-25 (2004) PMID:15358770
* Klein M et al. The three desulfoglucosinolate sulfotransferase proteins in Arabidopsis have different substrate specificities and are differentially expressed. FEBS J 273:122-36 (2006) PMID:16367753
* Klein M and Papenbrock J. Kinetics and substrate specificities of desulfo-glucosinolate sulfotransferases in Arabidopsis thaliana. Physiol Plant 135:140-9 (2009) PMID:19077143
